MNXR99569: Ferrioxamine Fe III reduction and offloading

Reaction: FMNH2 + 2 Ferrioxamine-E-fe = FMN + 2 Fe(2+) + 2 ferrioxamine E
Not balanced or not checked.

The same reaction in each source database:
- BiGG FEROXEFER2 (Ferrioxamine Fe III reduction and offloading): 2 Fe2+ mitochondria + FMN C17H19N4O9P + 2 H+ + 2 Ferrioxamine-E = Reduced FMN + 2 Ferrioxamine-E-fe
